L-pyrrolysine biosynthesis

Organisms with evidence: Methanosarcina barkeri str. Fusaro, Methanosarcina acetivorans
Source: MetaCyc
The source copy stores no step order; order and directions below are inferred from shared metabolites.

Identifier: PWY-6994
Pathway class: L-pyrrolysine Biosynthesis
Expected taxonomic range: Clostridia; Deltaproteobacteria; Methanosarcinaceae

Reactions in order:
1. L-lysine => (3R)-3-methyl-D-ornithine (EC 5.4.99.58; RXN-13074)
   enzyme: (2R,3R)-3-methylornithine synthase [Methanosarcina barkeri], encoded by pylB (Mbar_A0838); cofactors: S-adenosyl-L-methionine, a [4Fe-4S] iron-sulfur cluster
2. (3R)-3-methyl-D-ornithine + L-lysine + ATP => (2R,3R)-3-methylornithinyl-N6-lysine + ADP + phosphate + H+ (EC 6.3.2.59; RXN-13080)
   enzyme: (2R,3R)-3-methylornithyl-N6-lysine synthase [Methanosarcina acetivorans], encoded by pylC (MA_0153)
3. (2R,3R)-3-methylornithinyl-N6-lysine + NAD+ => L-pyrrolysine + ammonium + NADH + 2 H+ (EC 1.4.1.-; RXN-13084)
   enzyme: pyrrolysine synthase [Methanosarcina barkeri], encoded by pylD (Mbar_A0835)

Genes (3): pylB, pylC, pylD
